Signaling by Transferrin
Organism: Homo sapiens
Source: CellPhoneDB v5

Ligand -> receptor pairs (+ joins subunits):
1. TF -> TFRC (ligand-receptor)
2. TF -> TFR2 (ligand-receptor)

Ligand-side genes: TF (Serotransferrin)
Receptor genes: TFR2 (Transferrin receptor protein 2); TFRC (Transferrin receptor protein 1)